Kinetic measurements of one enzymatic reaction
Gallus gallus: gibberellin-44 dioxygenase (EC 1.14.11.12), P4HA1 (P16924), P4HA2 (Q5ZLK5). Source: The 2-oxoglutarate binding site of prolyl 4-hydroxylase. Identification of distinct subsites and evidence for 2-oxoglutarate decarboxylation in a ligand reaction at the enzyme-bound ferrous ion (PMID 6321169).
  - forward direction; tissue embryo; inhibited by 2-Oxoadipate; cofactor L-Ascorbate, Fe2+; rate law Inhibition; pH 7.8, 37 °C; concentration(2-Oxoglutarate) 0.0001 M, concentration((Pro-4-hydroxy-Pro-Gly)10) 0.1 mg/ml, concentration(Fe2+) 5e-05 M, concentration(unknown compound) 5e-05 to 0.0002 mg/ml, Ki(2-Oxoadipate) 0.0009 M, concentration(L-Ascorbate) 0.001 M
  - forward direction; tissue embryo; inhibited by Oxaloacetate; cofactor L-Ascorbate, Fe2+; rate law Inhibition; pH 7.8, 37 °C; concentration(2-Oxoglutarate) 0.0001 M, Ki(Oxaloacetate) 0.0001 M, concentration((Pro-4-hydroxy-Pro-Gly)10) 0.1 mg/ml, concentration(unknown compound) 5e-05 to 0.0002 mg/ml, concentration(Fe2+) 5e-05 M, concentration(L-Ascorbate) 0.001 M
  - forward direction; tissue embryo; inhibited by 2-Oxopentanoate; cofactor L-Ascorbate, Fe2+; rate law Inhibition; pH 7.8, 37 °C; concentration((Pro-4-hydroxy-Pro-Gly)10) 0.1 mg/ml, concentration(Fe2+) 5e-05 M, concentration(2-Oxoglutarate) 0.0001 M, Ki(2-Oxopentanoate) 0.0094 M, concentration(unknown compound) 5e-05 to 0.0002 mg/ml, concentration(L-Ascorbate) 0.001 M
  - forward direction; tissue embryo; inhibited by 2-Oxobutyrate; cofactor L-Ascorbate, Fe2+; rate law Inhibition; pH 7.8, 37 °C; concentration(unknown compound) 5e-05 to 0.0002 mg/ml, Ki(2-Oxobutyrate) 0.0076 M, concentration(L-Ascorbate) 0.001 M, concentration(2-Oxoglutarate) 0.0001 M, concentration((Pro-4-hydroxy-Pro-Gly)10) 0.1 mg/ml, concentration(Fe2+) 5e-05 M
  - forward direction; tissue embryo; inhibited by Pyruvate; cofactor L-Ascorbate, Fe2+; rate law Inhibition; pH 7.8, 37 °C; concentration(unknown compound) 5e-05 to 0.0002 mg/ml, concentration(Fe2+) 5e-05 M, Ki(Pyruvate) 0.015 M, concentration((Pro-4-hydroxy-Pro-Gly)10) 0.1 mg/ml, concentration(L-Ascorbate) 0.001 M, concentration(2-Oxoglutarate) 0.0001 M
  - forward direction; tissue embryo; inhibited by Glutarate; cofactor Fe2+, L-Ascorbate; rate law Inhibition; pH 7.8, 37 °C; Ki(Glutarate) 0.0042 M, concentration(unknown compound) 5e-05 to 0.0002 mg/ml, concentration(2-Oxoglutarate) 5e-06 to 2e-05 M, concentration(L-Ascorbate) 0.001 M, concentration(Fe2+) 5e-05 M, concentration((Pro-4-hydroxy-Pro-Gly)10) 0.1 mg/ml, concentration(Glutarate) 0 to 0.015 M
  - forward direction; tissue embryo; cofactor L-Ascorbate, Fe2+; rate law Product inhibition; pH 7.8, 37 °C; concentration((Pro-4-hydroxy-Pro-Gly)10) 0.1 mg/ml, Ki(Succinate) 0.0004 M, concentration(L-Ascorbate) 0.001 M, concentration(unknown compound) 5e-05 to 0.0002 mg/ml, concentration(Fe2+) 5e-05 M, concentration(2-Oxoglutarate) 0.0001 M
  - forward direction; tissue embryo; inhibited by Malonate; cofactor L-Ascorbate, Fe2+; rate law Inhibition; pH 7.8, 37 °C; concentration((Pro-4-hydroxy-Pro-Gly)10) 0.1 mg/ml, concentration(2-Oxoglutarate) 0.0001 M, concentration(Fe2+) 5e-05 M, Ki(Malonate) 0.0059 M, concentration(unknown compound) 5e-05 to 0.0002 mg/ml, concentration(L-Ascorbate) 0.001 M
  - forward direction; tissue embryo; inhibited by 3-Oxoglutarate; cofactor Fe2+, L-Ascorbate; rate law Inhibition; pH 7.8, 37 °C; concentration((Pro-4-hydroxy-Pro-Gly)10) 0.1 mg/ml, concentration(2-Oxoglutarate) 0.0001 M, concentration(unknown compound) 5e-05 to 0.0002 mg/ml, Ki(3-Oxoglutarate) 0.0008 M, concentration(Fe2+) 5e-05 M, concentration(L-Ascorbate) 0.001 M
  - forward direction; tissue embryo; inhibited by Pyridine-2,3-dicarboxylate; cofactor Fe2+, L-Ascorbate; rate law Inhibition; pH 7.8, 37 °C; concentration(2-Oxoglutarate) 0.0001 M, concentration(unknown compound) 5e-05 to 0.0002 mg/ml, Ki(Pyridine-2,3-dicarboxylate) 0.00021 M, concentration((Pro-4-hydroxy-Pro-Gly)10) 0.1 mg/ml, concentration(L-Ascorbate) 0.001 M, concentration(Fe2+) 5e-05 M
  - forward direction; tissue embryo; inhibited by Pyridine-2,4-dicarboxylate; cofactor L-Ascorbate, Fe2+; rate law Inhibition; pH 7.8, 37 °C; concentration(Fe2+) 5e-05 M, concentration(unknown compound) 5e-05 to 0.0002 mg/ml, concentration(2-Oxoglutarate) 0.0001 M, concentration((Pro-4-hydroxy-Pro-Gly)10) 0.1 mg/ml, concentration(L-Ascorbate) 0.001 M, Ki(Pyridine-2,4-dicarboxylate) 2e-06 M
  - forward direction; tissue embryo; inhibited by Pyridine 2,5-dicarboxylate; cofactor L-Ascorbate, Fe2+; rate law Inhibition; pH 7.8, 37 °C; concentration(Pyridine 2,5-dicarboxylate) 0 to 4e-06 M, concentration(unknown compound) 5e-05 to 0.0002 mg/ml, concentration(Fe2+) 2.5e-06 to 1e-05 M, concentration((Pro-4-hydroxy-Pro-Gly)10) 0.1 mg/ml, concentration(2-Oxoglutarate) 2e-06 to 5e-06 M, Ki(Pyridine 2,5-dicarboxylate) 8e-07 M, concentration(L-Ascorbate) 0.001 M
  - forward direction; tissue embryo; inhibited by Pyridine 2,6-dicarboxylate; cofactor L-Ascorbate, Fe2+; rate law Competitive inhibition; pH 7.8, 37 °C; Ki(Pyridine 2,6-dicarboxylate) 3e-05 to 0.0003 M, concentration(L-Ascorbate) 0.001 M, concentration(2-Oxoglutarate) 0.0001 M, concentration(Pyridine 2,6-dicarboxylate) 0 to 5e-05 M, concentration((Pro-4-hydroxy-Pro-Gly)10) 0.1 mg/ml, concentration(Fe2+) 1.25e-06 to 6.6e-06 M, concentration(unknown compound) 5e-05 to 0.0002 mg/ml
  - forward direction; tissue embryo; inhibited by Pyridine 3,4-dicarboxylate; cofactor L-Ascorbate, Fe2+; rate law Inhibition; pH 7.8, 37 °C; concentration((Pro-4-hydroxy-Pro-Gly)10) 0.1 mg/ml, concentration(L-Ascorbate) 0.001 M, concentration(2-Oxoglutarate) 0.0001 M, concentration(Fe2+) 5e-05 M, concentration(unknown compound) 5e-05 to 0.0002 mg/ml, Ki(Pyridine 3,4-dicarboxylate) 0.0022 M
  - forward direction; tissue embryo; inhibited by Pyridine 3,5-dicarboxylate; cofactor Fe2+, L-Ascorbate; rate law Inhibition; pH 7.8, 37 °C; concentration(Fe2+) 5e-05 M, Ki(Pyridine 3,5-dicarboxylate) 0.0009 M, concentration(unknown compound) 5e-05 to 0.0002 mg/ml, concentration((Pro-4-hydroxy-Pro-Gly)10) 0.1 mg/ml, concentration(2-Oxoglutarate) 0.0001 M, concentration(L-Ascorbate) 0.001 M
  - forward direction; tissue embryo; inhibited by Pyridine 4-carboxylate; cofactor L-Ascorbate, Fe2+; rate law Inhibition; pH 7.8, 37 °C; concentration(2-Oxoglutarate) 0.0001 M, concentration(unknown compound) 5e-05 to 0.0002 mg/ml, Ki(Pyridine 4-carboxylate) 0.0009 M, concentration((Pro-4-hydroxy-Pro-Gly)10) 0.1 mg/ml, concentration(L-Ascorbate) 0.001 M, concentration(Fe2+) 5e-05 M
  - forward direction; tissue embryo; inhibited by Pyridine 3-carboxylate; cofactor L-Ascorbate, Fe2+; rate law Inhibition; pH 7.8, 37 °C; concentration(2-Oxoglutarate) 0.0001 M, Ki(Pyridine 3-carboxylate) 0.0005 M, concentration(Fe2+) 5e-05 M, concentration((Pro-4-hydroxy-Pro-Gly)10) 0.1 mg/ml, concentration(L-Ascorbate) 0.001 M, concentration(unknown compound) 5e-05 to 0.0002 mg/ml
  - forward direction; tissue embryo; inhibited by Pyridine 2-carboxylate; cofactor Fe2+, L-Ascorbate; rate law Inhibition; pH 7.8, 37 °C; concentration(Fe2+) 5e-05 M, concentration(unknown compound) 5e-05 to 0.0002 mg/ml, concentration(L-Ascorbate) 0.001 M, concentration((Pro-4-hydroxy-Pro-Gly)10) 0.1 mg/ml, Ki(Pyridine 2-carboxylate) 2.5e-05 M, concentration(2-Oxoglutarate) 0.0001 M
  - forward direction; tissue embryo; inhibited by Benzene 1,3-dicarboxylate; cofactor Fe2+, L-Ascorbate; rate law Inhibition; pH 7.8, 37 °C; concentration((Pro-4-hydroxy-Pro-Gly)10) 0.1 mg/ml, Ki(Benzene 1,3-dicarboxylate) 0.0058 M, concentration(Fe2+) 5e-05 M, concentration(L-Ascorbate) 0.001 M, concentration(2-Oxoglutarate) 0.0001 M, concentration(unknown compound) 5e-05 to 0.0002 mg/ml
  - forward direction; tissue embryo; inhibited by Terephthalate; cofactor L-Ascorbate, Fe2+; rate law Inhibition; pH 7.8, 37 °C; concentration(unknown compound) 5e-05 to 0.0002 mg/ml, Ki(Terephthalate) 0.0033 M, concentration(Fe2+) 5e-05 M, concentration(L-Ascorbate) 0.001 M, concentration(2-Oxoglutarate) 0.0001 M, concentration((Pro-4-hydroxy-Pro-Gly)10) 0.1 mg/ml
  - forward direction; tissue embryo; inhibited by Benzoate; cofactor L-Ascorbate, Fe2+; rate law Inhibition; pH 7.8, 37 °C; concentration(2-Oxoglutarate) 0.0001 M, concentration(L-Ascorbate) 0.001 M, concentration(unknown compound) 5e-05 to 0.0002 mg/ml, concentration((Pro-4-hydroxy-Pro-Gly)10) 0.1 mg/ml, Ki(Benzoate) 0.0099 M, concentration(Fe2+) 5e-05 M

Reaction: O2 + 2-Oxoglutarate + (Pro-Pro-Gly)10 <-> H2O + CO2 + Succinate + (Pro-4-hydroxy-Pro-Gly)10 (SABIO-RK)
MetaNetX Reaction: MNXR151501